Ift25 (MGI:MGI:1920188)
Organism: Mus musculus
Type: Gene Ontology causal activity model

Annotated activities:
- Ift25 acts causally upstream of or within skeletal system development (occurs in skeleton) [mutant phenotype: PMID 22595669]
- Ift25 acts causally upstream of or within left/right axis specification (occurs in heart) [mutant phenotype: PMID 22595669]
- Ift25 acts causally upstream of or within lung development (occurs in lung) [mutant phenotype: PMID 22595669]
- Ift25 acts causally upstream of or within left/right axis specification (occurs in stomach) [mutant phenotype: PMID 22595669]
- Ift25 acts causally upstream of or within intraciliary transport [curator inference: PMID 19253336]
- Ift25 acts causally upstream of or within heart development (occurs in heart) [mutant phenotype: PMID 22595669]
- Ift25 acts causally upstream of or within left/right axis specification (occurs in lung) [mutant phenotype: PMID 22595669]
Other statements:
- Ift25 (located in centrosome) [direct assay: PMID 19253336]
- Ift25 (located in cilium) [direct assay: PMID 19253336]
- Ift25 (part of intraciliary transport particle B) [direct assay: PMID 19253336]